L-arginine biosynthesis in Rubrobacter xylanophilus (strain DSM 9941 / JCM 11954 / NBRC 16129 / PRD-1)

Class: Amino-acid biosynthesis

Sub-pathway: N(2)-acetyl-L-ornithine from L-glutamate
Step 2 of 4: Acetylglutamate kinase, gene argB (Rxyl_2887), UniProt Q1AS30, EC 2.7.2.8
  N-acetyl-L-glutamate + ATP = N-acetyl-L-glutamyl 5-phosphate + ADP [RHEA:14629]
  Location: Cytoplasm
  Function: Catalyzes the ATP-dependent phosphorylation of N-acetyl-L-glutamate.
  Evidence for the pathway: by sequence model
Step 3 of 4: N-acetyl-gamma-glutamyl-phosphate reductase, gene argC (Rxyl_2885), UniProt Q1AS32, EC 1.2.1.38
  N-acetyl-L-glutamate 5-semialdehyde + phosphate + NADP(+) = N-acetyl-L-glutamyl 5-phosphate + NADPH + H(+) [RHEA:21588]
  Location: Cytoplasm
  Evidence for the pathway: by sequence model

Sub-pathway: carbamoyl phosphate from bicarbonate
Step 1 of 1: Carbamoyl phosphate synthase large chain, gene carB (Rxyl_1477), UniProt Q1AVY9, EC 6.3.4.16, 6.3.5.5
  hydrogencarbonate + L-glutamine + 2 ATP + H2O = carbamoyl phosphate + L-glutamate + 2 ADP + phosphate + 2 H(+) [RHEA:18633]
  hydrogencarbonate + NH4(+) + 2 ATP = carbamoyl phosphate + 2 ADP + phosphate + 2 H(+) [RHEA:18029]
  Cofactors: Mg(2+), Mn(2+)
  Evidence for the pathway: by sequence model

Sub-pathway: L-arginine from L-ornithine and carbamoyl phosphate
Step 2 of 3: Argininosuccinate synthase, gene argG (Rxyl_2882), UniProt Q1AS35, EC 6.3.4.5
  L-citrulline + L-aspartate + ATP = 2-(N(omega)-L-arginino)succinate + AMP + diphosphate + H(+) [RHEA:10932]
  Location: Cytoplasm
  Evidence for the pathway: by sequence model
